UDP-N-acetylgalactosamine biosynthesis

Organism: Oryza sativa
Source: Plant Reactome R-OSA-1119386; GO: UDP-N-acetylgalactosamine biosynthetic process (GO:0019277)

UDP-N-acetylgalactosamine biosynthesis
Developed by Gramene.org

Part of: Secondary metabolism

Steps in order:

(1) Glucosamine--fructose-6-phosphate aminotransferase (isomerizing)
Equation: Fru(6)P + L-Gln -> L-Glu + GlcN6P
Compartment: cytosol
Catalyst: Glutamine--fructose-6-phosphate transaminase, L-glutamine:D-fructose-6-phosphate transaminase (isomerizing) activity (EC 2.6.1.16)
Fructose-6-phosphate is converted into D-glucosamine-6-phosphate by enzymatic activity of glucosamine--frutcose-6-phosphate aminotransferase.
Where:
  Fru(6)P = beta-D-fructofuranose 6-phosphate(2-)
  L-Gln = L-glutamine zwitterion
  L-Glu = L-glutamate(1-)
  GlcN6P = alpha-D-glucosamine 6-phosphate(1-)
  Glutamine--fructose-6-phosphate transaminase = any of glucosamine--fructose-6-phosphate aminotransferase 1 (LOC_OS12G03720.1), glucosamine--fructose-6-phosphate aminotransferase 1 (LOC_OS11G03900.1)
Leads to: step 2

(2) Glucosamine-phosphate N-acetyltransferase
Equation: Ac-CoA + GlcN6P -> CoA-SH + AcGlcN6P
Compartment: cytosol
Catalyst: glucosamine 6-phosphate N-acetyltransferase, glucosamine 6-phosphate N-acetyltransferase activity (EC 2.3.1.4)
D-glucosamine-6-phosphate is converted into N-acetyl-D-glucosamine -6-phosphate by enzymatic activity of glucosamine-6-phosphate acetyltransferase.
Where:
  Ac-CoA = acetyl-CoA(4-)
  CoA-SH = coenzyme A(4-)
  AcGlcN6P = N-acetyl-D-glucosamine 6-phosphate(2-)
  glucosamine 6-phosphate N-acetyltransferase = any of glucosamine 6-phosphate N-acetyltransferase (LOC_Os09g31310.1) (GNA1), glucosamine 6-phosphate N-acetyltransferase (LOC_Os02g48650.1)
Leads to: step 3

(3) Phosphoacetylglucosamine mutase
Equation: AcGlcN6P -> AcGlcN1P
Compartment: cytosol
Catalyst: phosphoacetylglucosamine mutase (LOC_OS07G09720.1) (Os07g0195400), phosphoacetylglucosamine mutase activity (EC 5.4.2.3)
N-acetyl-D-glucosamine-6-phosphate is converted into N-acetyl-glucosamine-1-phosphate by enzymatic activity of phosphoacetylglucosamine mutase.
Where:
  AcGlcN1P = N-acetyl-alpha-D-glucosamine 1-phosphate(2-)
Leads to: step 4

(4) UDP-N-acetylglucosamine pyrophosphorylase
Equation: UTP + AcGlcN1P -> PPi + UDP-GlcNAc
Compartment: cytosol
Catalyst: UDP-N-acetylglucosamine diphosphorylase, UDP-N-acetylglucosamine diphosphorylase activity (EC 2.7.7.23)
N-acetyl-glucosamine-1-phosphate is converted into UDP-N-acetyl-D-glucosamine by enzymatic activity of UDP-N-acetylglucosamine pyrophosphorylase.
Where:
  UDP-GlcNAc = UDP-N-acetyl-alpha-D-glucosamine(2-)
  UDP-N-acetylglucosamine diphosphorylase = any of UDP-N-acetylglucosamine diphosphorylase (LOC_Os04g52370.1), UDP-N-acetylglucosamine diphosphorylase (LOC_Os08g10600.1) (Os08g0206900)
Leads to: step 5

(5) UDP-N-acetylglucosamine 4-epimerase
Equation: UDP-GlcNAc -> UDP-GalNAc
Compartment: cytosol
Where:
  UDP-GalNAc = UDP-N-acetyl-D-galactosamine(2-)

Participating genes (7): GNA1, LOC_OS11G03900, LOC_OS12G03720, LOC_Os02g48650, LOC_Os04g52370, Os07g0195400, Os08g0206900